Omadacycline Predicted Metabolism Pathway (PW176468)

Organism: Homo sapiens
Category: Metabolic

Description:
Metabolites of Omadacycline are predicted with biotransformer.

Proteins:
Cytochrome P450 1A2 (CYP1A2, P05177); Cytochrome P450 3A4 (CYP3A4, P08684)

Compounds and other labels in the diagram:
Liver

References:
PMID 35536252